Transport systems of one family in the Transporter Classification Database (α-Type Channels).

ORF4a viroporin of 133 aas and 3 TMSs (Zhang et al. 2013).
Example: ORF4a of human coronavirus 229E [Virus]
Substrates: ion
Protein: A2ICZ6 - ORF4a protein - Human coronavirus 229E (HCoV-229E) - 3 TMS

Viroporin of 222 aas and 3 strongly hydrophobic TMSs in the N-terminal half of the protein followed by a region of moderate hydrophobicity in the C-terminal half.
Example: Viroporin of human coronavirus NL63 [Virus]
Substrates: ion
Protein: H9EJA1 - Non-structural protein 3 - Human coronavirus NL63 (HCoV-NL63) - 4 TMS

Non structural protein 3c, a viroporin of 237 aas with 3 stronly hydrophobic TMSs in the N-terminal half of the protein and a broad region of moderate hydrophobicity in the second half.
Example: Viroporin 3c of feline coronavirus UUF [Virus]
Substrates: ion
Protein: C6GHA9 - Non-structural protein 3c - Feline coronavirus UU7 - 4 TMS

Viroporin ORF3-1 of 205 aas and 4 or more TMSs in a 3 + 1-3 TMS arrangement.
Example: Orf3-1 viroporin of porcine respiratory coronavirus [Viruses]
Substrates: ion
Protein: Q84959 - ORF 3-1 gene - Porcine respiratory coronavirus - 4 TMS

3a protein of 152 aas and 3 or 4 TMSs
Example: Protein 3a of Bat coronavirus
Protein: ANA96049.1 - 3a protein - Bat coronavirus - 4 TMS

ORF3 protein of 228 aas and 3 TMSs.
Example: ORF3 of Chaerephon bat coronavirus/Kenya
Protein: ADX59459.1 - ORF3 protein - Chaerephon bat coronavirus/Kenya/KY41/2006 - 5 TMS

Substrates: ion
Protein: POG68112.1

Together, these records describe The Human Coronavirus 229E Viroporin (229E Viroporin) Family (TC 1.A.89).